Pathway: IMP biosynthesis via de novo pathway
Organism: Mycobacterium leprae (strain TN)

Class: Purine metabolism

Sub-pathway: 5-amino-1-(5-phospho-D-ribosyl)imidazole from N(2)-formyl-N(1)-(5-phospho-D-ribosyl)glycinamide
Step 1 of 2: Phosphoribosylformylglycinamidine synthase subunit PurS, gene ML2219.1, UniProt O05755, EC 6.3.5.3
  N(2)-formyl-N(1)-(5-phospho-beta-D-ribosyl)glycinamide + L-glutamine + ATP + H2O = 2-formamido-N(1)-(5-O-phospho-beta-D-ribosyl)acetamidine + L-glutamate + ADP + phosphate + H(+) [RHEA:17129]
  Location: Cytoplasm
  Evidence for the pathway: by sequence model
Step 1 of 2: Phosphoribosylformylglycinamidine synthase subunit PurL, gene purL (ML2211), UniProt Q50023, EC 6.3.5.3
  N(2)-formyl-N(1)-(5-phospho-beta-D-ribosyl)glycinamide + L-glutamine + ATP + H2O = 2-formamido-N(1)-(5-O-phospho-beta-D-ribosyl)acetamidine + L-glutamate + ADP + phosphate + H(+) [RHEA:17129]
  Location: Cytoplasm
  Function: Part of the phosphoribosylformylglycinamidine synthase complex involved in the purines biosynthetic pathway. Catalyzes the ATP-dependent conversion of formylglycinamide ribonucleotide (FGAR) and glutamine to yield formylglycinamidine ribonucleotide (FGAM) and glutamate. The FGAM synthase complex is composed of three subunits. PurQ produces an ammonia molecule by converting glutamine to glutamate. PurL transfers the ammonia molecule to FGAR to form FGAM in an ATP-dependent manner. PurS interacts with PurQ and PurL and is thought to assist in the transfer of the ammonia molecule from PurQ to PurL.
  Evidence for the pathway: by sequence model
Step 1 of 2: Phosphoribosylformylglycinamidine synthase subunit PurQ, gene purQ (ML2219), UniProt O05756, EC 6.3.5.3, 3.5.1.2
  N(2)-formyl-N(1)-(5-phospho-beta-D-ribosyl)glycinamide + L-glutamine + ATP + H2O = 2-formamido-N(1)-(5-O-phospho-beta-D-ribosyl)acetamidine + L-glutamate + ADP + phosphate + H(+) [RHEA:17129]
  L-glutamine + H2O = L-glutamate + NH4(+) [RHEA:15889]
  Location: Cytoplasm
  Function: Part of the phosphoribosylformylglycinamidine synthase complex involved in the purines biosynthetic pathway. Catalyzes the ATP-dependent conversion of formylglycinamide ribonucleotide (FGAR) and glutamine to yield formylglycinamidine ribonucleotide (FGAM) and glutamate. The FGAM synthase complex is composed of three subunits. PurQ produces an ammonia molecule by converting glutamine to glutamate. PurL transfers the ammonia molecule to FGAR to form FGAM in an ATP-dependent manner. PurS interacts with PurQ and PurL and is thought to assist in the transfer of the ammonia molecule from PurQ to PurL.
  Evidence for the pathway: by sequence model

Sub-pathway: 5-amino-1-(5-phospho-D-ribosyl)imidazole-4-carboxylate from 5-amino-1-(5-phospho-D-ribosyl)imidazole (N5-CAIR route)
Step 1 of 2: N5-carboxyaminoimidazole ribonucleotide synthase, gene purK (ML0735), UniProt P46701, EC 6.3.4.18
  5-amino-1-(5-phospho-beta-D-ribosyl)imidazole + hydrogencarbonate + ATP = 5-carboxyamino-1-(5-phospho-D-ribosyl)imidazole + ADP + phosphate + 2 H(+) [RHEA:19317]
  Function: Catalyzes the ATP-dependent conversion of 5-aminoimidazole ribonucleotide (AIR) and HCO(3)(-) to N5-carboxyaminoimidazole ribonucleotide (N5-CAIR).
  Evidence for the pathway: by sequence model
Step 2 of 2: N5-carboxyaminoimidazole ribonucleotide mutase, gene purE (ML0736), UniProt P46702, EC 5.4.99.18
  5-carboxyamino-1-(5-phospho-D-ribosyl)imidazole + H(+) = 5-amino-1-(5-phospho-D-ribosyl)imidazole-4-carboxylate [RHEA:13193]
  Evidence for the pathway: by sequence model

Sub-pathway: 5-amino-1-(5-phospho-D-ribosyl)imidazole-4-carboxamide from 5-amino-1-(5-phospho-D-ribosyl)imidazole-4-carboxylate
Step 1 of 2: Phosphoribosylaminoimidazole-succinocarboxamide synthase, gene purC (ML2227), UniProt O08361, EC 6.3.2.6
  5-amino-1-(5-phospho-D-ribosyl)imidazole-4-carboxylate + L-aspartate + ATP = (2S)-2-[5-amino-1-(5-phospho-beta-D-ribosyl)imidazole-4-carboxamido]succinate + ADP + phosphate + 2 H(+) [RHEA:22628]

Sub-pathway: 5-formamido-1-(5-phospho-D-ribosyl)imidazole-4-carboxamide from 5-amino-1-(5-phospho-D-ribosyl)imidazole-4-carboxamide (10-formyl THF route)
Step 1 of 1: Bifunctional purine biosynthesis protein PurH, gene purH (ML0161), UniProt Q9Z5H5, EC 2.1.2.3, 3.5.4.10
  (6R)-10-formyltetrahydrofolate + 5-amino-1-(5-phospho-beta-D-ribosyl)imidazole-4-carboxamide = 5-formamido-1-(5-phospho-D-ribosyl)imidazole-4-carboxamide + (6S)-5,6,7,8-tetrahydrofolate [RHEA:22192]
  IMP + H2O = 5-formamido-1-(5-phospho-D-ribosyl)imidazole-4-carboxamide [RHEA:18445]
  Evidence for the pathway: by sequence model

Sub-pathway: IMP from 5-formamido-1-(5-phospho-D-ribosyl)imidazole-4-carboxamide
Step 1 of 1: Bifunctional purine biosynthesis protein PurH, gene purH (ML0161), UniProt Q9Z5H5, EC 2.1.2.3, 3.5.4.10
  (6R)-10-formyltetrahydrofolate + 5-amino-1-(5-phospho-beta-D-ribosyl)imidazole-4-carboxamide = 5-formamido-1-(5-phospho-D-ribosyl)imidazole-4-carboxamide + (6S)-5,6,7,8-tetrahydrofolate [RHEA:22192]
  IMP + H2O = 5-formamido-1-(5-phospho-D-ribosyl)imidazole-4-carboxamide [RHEA:18445]
  Evidence for the pathway: by sequence model

Sub-pathway: N(1)-(5-phospho-D-ribosyl)glycinamide from 5-phospho-alpha-D-ribose 1-diphosphate
Step 1 of 2: Amidophosphoribosyltransferase, gene purF (ML2206), UniProt Q50028, EC 2.4.2.14
  5-phospho-beta-D-ribosylamine + L-glutamate + diphosphate = 5-phospho-alpha-D-ribose 1-diphosphate + L-glutamine + H2O [RHEA:14905]
  Cofactors: Mg(2+), [4Fe-4S] cluster
  Evidence for the pathway: by sequence model
Step 2 of 2: Phosphoribosylamine--glycine ligase, gene purD (ML2235), UniProt Q50144, EC 6.3.4.13
  5-phospho-beta-D-ribosylamine + glycine + ATP = N(1)-(5-phospho-beta-D-ribosyl)glycinamide + ADP + phosphate + H(+) [RHEA:17453]
  Cofactors: Mg(2+), Mn(2+)
  Evidence for the pathway: by sequence model
